# Small cell lung cancer - Homo sapiens (human)
KEGG pathway hsa05222
Organism: Homo sapiens (human) (Eukaryotes > Animals > Mammals > Primates)
Class: Human Diseases > Cancer: specific types

Lung cancer is a leading cause of cancer death among men and women in industrialized countries. Small cell lung carcinoma (SCLC) is a highly aggressive neoplasm, which accounts for approximately 25% of all lung cancer cases. Molecular mechanisms altered in SCLC include induced expression of oncogene, MYC, and loss of tumorsuppressor genes, such as p53, PTEN, RB, and FHIT. The overexpression of MYC proteins in SCLC is largely a result of gene amplification. Such overexpression leads to more rapid proliferation and loss of terminal differentiation. Mutation or deletion of p53 or PTEN can lead to more rapid proliferation and reduced apoptosis. The retinoblastoma gene RB1 encodes a nuclear phosphoprotein that helps to regulate cell-cycle progression. The fragile histidine triad gene FHIT encodes the enzyme diadenosine triphosphate hydrolase, which is thought to have an indirect role in proapoptosis and cell-cycle control.

Interactions and regulation:
- Retinoate/9-cis-Retinoic acid has lost its interaction with the complex of RXRA/RXRB/RXRG + RARB.
- BCL2 inhibits BAX.
- TP53 has lost its interaction with CDKN1A, GADD45G/GADD45A/GADD45B, BAX, BAK1, DDB2 and POLK.
- CYCS has lost its interaction with CASP9.
- CASP9 has lost its interaction with CASP3.
- APAF1 has lost its interaction with CASP9.
- E2F1/E2F2/E2F3 dissociates from RB1.
- The complex of MAX + MYC induces expression of the complex of CDK4/CDK6 + CCND1 and CKS1B/CKS2.
- The complex of MAX + MYC inhibits ZBTB17.
- ZBTB17 induces expression of CDKN2B.
- CDKN2B inhibits the complex of CDK4/CDK6 + CCND1.
- The complex of CDK4/CDK6 + CCND1 phosphorylates RB1.
- CKS1B/CKS2 activates SKP2.
- SKP2 inhibits CDKN1B.
- CDKN1B inhibits the complex of CCNE1/CCNE2 + CDK2.
- The complex of CCNE1/CCNE2 + CDK2 phosphorylates RB1.
- LAMC3 group (LAMC3, COL4A1, COL4A2, COL4A3, COL4A4, COL4A5, COL4A6, LAMB4, FN1, LAMA1, LAMA2, LAMA3, LAMA4, LAMA5, LAMB1, LAMB2, LAMB3, LAMC1, LAMC2) activates the complex of ITGB1 + ITGA6 group (ITGA6, ITGA2, ITGA2B, ITGA3, ITGAV).
- The complex of ITGB1 + ITGA6 group activates PTK2.
- PTK2 activates PIK3CA group (PIK3CA, PIK3CB, PIK3CD, PIK3R1, PIK3R2, PIK3R3).
- PIK3CA group is linked to AKT3/AKT1/AKT2 via Phosphatidylinositol-3,4,5-trisphosphate.
- AKT3/AKT1/AKT2 activates CHUK/IKBKB/IKBKG by phosphorylation.
- CHUK/IKBKB/IKBKG phosphorylates NFKBIA.
- NFKBIA dissociates from NFKB1/RELA.
- NFKB1/RELA induces expression of CCND1, BIRC2 group (BIRC2, BIRC3, XIAP, BIRC7), BCL2L1, TRAF1 group (TRAF1, TRAF2, TRAF3, TRAF5, TRAF6, TRAF4), PTGS2 and NOS2.
- PTEN has lost its interaction with Phosphatidylinositol-3,4,5-trisphosphate.

Genes:
- AKT3 (10000): AKT serine/threonine kinase 3 [K04456; EC 2.7.11.1]
- CDK2 (1017): cyclin dependent kinase 2 [K02206; EC 2.7.11.22]
- CDK4 (1019): cyclin dependent kinase 4 [K02089; EC 2.7.11.22]
- CDK6 (1021): cyclin dependent kinase 6 [K02091; EC 2.7.11.22]
- CDKN1A (1026): cyclin dependent kinase inhibitor 1A [K06625]
- CDKN1B (1027): cyclin dependent kinase inhibitor 1B [K06624]
- CDKN2B (1030): cyclin dependent kinase inhibitor 2B [K04685]
- LAMC3 (10319): laminin subunit gamma 3 [K06247]
- GADD45G (10912): growth arrest and DNA damage inducible gamma [K04402]
- P3R3URF-PIK3R3 (110117499): P3R3URF-PIK3R3 readthrough [K02649]
- CHUK (1147): component of inhibitor of nuclear factor kappa B kinase complex [K04467; EC 2.7.11.10]
- CKS1B (1163): CDC28 protein kinase regulatory subunit 1B [K02219]
- CKS2 (1164): CDC28 protein kinase regulatory subunit 2 [K02219]
- COL4A1 (1282): collagen type IV alpha 1 chain [K06237]
- COL4A2 (1284): collagen type IV alpha 2 chain [K06237]
- COL4A3 (1285): collagen type IV alpha 3 chain [K06237]
- COL4A4 (1286): collagen type IV alpha 4 chain [K06237]
- COL4A5 (1287): collagen type IV alpha 5 chain [K06237]
- COL4A6 (1288): collagen type IV alpha 6 chain [K06237]
- DDB2 (1643): damage specific DNA binding protein 2 [K10140]
- GADD45A (1647): growth arrest and DNA damage inducible alpha [K04402]
- E2F1 (1869): E2F transcription factor 1 [K06620, K17454]
- E2F2 (1870): E2F transcription factor 2 [K09389]
- E2F3 (1871): E2F transcription factor 3 [K06620]
- AKT1 (207): AKT serine/threonine kinase 1 [K04456; EC 2.7.11.1]
- AKT2 (208): AKT serine/threonine kinase 2 [K04456; EC 2.7.11.1]
- FHIT (2272): fragile histidine triad diadenosine triphosphatase [K01522; EC 3.6.1.29]
- LAMB4 (22798): laminin subunit beta 4 [K06245]
- FN1 (2335): fibronectin 1 [K05717]
- LAMA1 (284217): laminin subunit alpha 1 [K05637]
- APAF1 (317): apoptotic peptidase activating factor 1 [K02084]
- BIRC2 (329): baculoviral IAP repeat containing 2 [K16060]
- BIRC3 (330): baculoviral IAP repeat containing 3 [K16060]
- XIAP (331): X-linked inhibitor of apoptosis [K04725; EC 2.3.2.27]
- IKBKB (3551): inhibitor of nuclear factor kappa B kinase subunit beta [K07209; EC 2.7.11.10]
- ITGA6 (3655): integrin subunit alpha 6 [K06485]
- ITGA2 (3673): integrin subunit alpha 2 [K06481]
- ITGA2B (3674): integrin subunit alpha 2b [K06476]
- ITGA3 (3675): integrin subunit alpha 3 [K06482]
- ITGAV (3685): integrin subunit alpha V [K06487]
- ITGB1 (3688): integrin subunit beta 1 [K05719]
- LAMA2 (3908): laminin subunit alpha 2 [K05637]
- LAMA3 (3909): laminin subunit alpha 3 [K06240]
- LAMA4 (3910): laminin subunit alpha 4 [K06241]
- LAMA5 (3911): laminin subunit alpha 5 [K06240]
- LAMB1 (3912): laminin subunit beta 1 [K05636]
- LAMB2 (3913): laminin subunit beta 2 [K06243]
- LAMB3 (3914): laminin subunit beta 3 [K06244]
- LAMC1 (3915): laminin subunit gamma 1 [K05635]
- LAMC2 (3918): laminin subunit gamma 2 [K06246]
- MAX (4149): MYC associated factor X [K04453]
- MYC (4609): MYC proto-oncogene, bHLH transcription factor [K04377]
- GADD45B (4616): growth arrest and DNA damage inducible beta [K04402]
- NFKB1 (4790): nuclear factor kappa B subunit 1 [K02580]
- NFKBIA (4792): NFKB inhibitor alpha [K04734]
- NOS2 (4843): nitric oxide synthase 2 [K13241; EC 1.14.13.39]
- POLK (51426): DNA polymerase kappa [K03511; EC 2.7.7.7]
- PIK3CA (5290): phosphatidylinositol-4,5-bisphosphate 3-kinase catalytic subunit alpha [K00922; EC 2.7.1.153]
- PIK3CB (5291): phosphatidylinositol-4,5-bisphosphate 3-kinase catalytic subunit beta [K00922; EC 2.7.1.153]
- PIK3CD (5293): phosphatidylinositol-4,5-bisphosphate 3-kinase catalytic subunit delta [K00922; EC 2.7.1.153]
- PIK3R1 (5295): phosphoinositide-3-kinase regulatory subunit 1 [K02649]
- PIK3R2 (5296): phosphoinositide-3-kinase regulatory subunit 2 [K02649]
- CYCS (54205): cytochrome c, somatic [K08738]
- PTEN (5728): phosphatase and tensin homolog [K01110; EC 3.1.3.16, 3.1.3.48, 3.1.3.67]
- PTGS2 (5743): prostaglandin-endoperoxide synthase 2 [K11987; EC 1.14.99.1]
- PTK2 (5747): protein tyrosine kinase 2 [K05725; EC 2.7.10.2]
- BAK1 (578): BCL2 antagonist/killer 1 [K14021]
- BAX (581): BCL2 associated X, apoptosis regulator [K02159]
- RARB (5915): retinoic acid receptor beta [K08528]
- RB1 (5925): RB transcriptional corepressor 1 [K06618]
- CCND1 (595): cyclin D1 [K04503]
- BCL2 (596): BCL2 apoptosis regulator [K02161]
- RELA (5970): RELA proto-oncogene, NF-kB subunit [K04735]
- BCL2L1 (598): BCL2 like 1 [K04570]
- RXRA (6256): retinoid X receptor alpha [K08524]
- RXRB (6257): retinoid X receptor beta [K08525]
- RXRG (6258): retinoid X receptor gamma [K08526]
- SKP2 (6502): S-phase kinase associated protein 2 [K03875]
- TP53 (7157): tumor protein p53 [K04451]
- TRAF1 (7185): TNF receptor associated factor 1 [K03172]
- TRAF2 (7186): TNF receptor associated factor 2 [K03173; EC 2.3.2.27]
- TRAF3 (7187): TNF receptor associated factor 3 [K03174]
- TRAF5 (7188): TNF receptor associated factor 5 [K09849]
- TRAF6 (7189): TNF receptor associated factor 6 [K03175; EC 2.3.2.27]
- ZBTB17 (7709): zinc finger and BTB domain containing 17 [K10500]
- BIRC7 (79444): baculoviral IAP repeat containing 7 [K16061]
- CASP3 (836): caspase 3 [K02187; EC 3.4.22.56]
- CASP9 (842): caspase 9 [K04399; EC 3.4.22.62]
- PIK3R3 (8503): phosphoinositide-3-kinase regulatory subunit 3 [K02649]
- IKBKG (8517): inhibitor of nuclear factor kappa B kinase regulatory subunit gamma [K07210]
- CCNE1 (898): cyclin E1 [K06626]
- CCNE2 (9134): cyclin E2 [K06626]
- TRAF4 (9618): TNF receptor associated factor 4 [K09848]

Compounds on the reference map, across all species:
Retinoate; Phosphatidylinositol-3,4,5-trisphosphate; 9-cis-Retinoic acid

Network elements:
- Deleted PTEN to PI3K signaling pathway (N00051): PTEN* // PIP3 -> AKT
- Mutation-inactivated PTEN to PI3K signaling pathway (N00052): PTEN* // PIP3 -> AKT
- Loss of RB1 to cell cycle G1/S (N00074): RB1* // E2F
- Mutation-inactivated RB1 to cell cycle G1/S (N00075): RB1* // E2F
- Amplified MYC to p15-cell cycle G1/S (N00088): (MYC*+MAX) -| ZBTB17 => CDKN2B -| (CCND+CDK4/6) -> RB1 // E2F
- Amplified MYC to cell cycle G1/S (N00089): (MYC*+MAX) => (CCND+CDK4/6) -> RB1 // E2F
- Amplified MYC to p27-cell cycle G1/S (N00092): (MYC*+MAX) => CKS1B -> (SCF+SKP2) -| CDKN1B -| (CCNE+CDK2) -> RB1 // E2F
- BCL2-overexpression to intrinsic apoptotic pathway (N00100): BCL2* -| BAX -> CYCS == APAF1 -> CASP9 -> (CASP3,CASP7)
- Mutation-inactivated TP53 to transcription (N00115): TP53* // (CDKN1A,GADD45,BAX,BAK1,DDB2,POLK)

Diseases:
- Small cell lung cancer (H00013)

Drugs:
- Trilaciclib (USAN/INN); Trilaciclib dihydrochloride

Related pathways:
- Cell cycle; p53 signaling pathway; PI3K-Akt signaling pathway; Apoptosis; Focal adhesion; ECM-receptor interaction

References:
- Osada H and Takahashi T. Genetic alterations of multiple tumor suppressors and oncogenes in the carcinogenesis and progression of lung cancer. Oncogene 21:7421-34 (2002) doi:10.1038/sj.onc.1205802
- Yokota J et al. Genetic alterations responsible for metastatic phenotypes of lung cancer cells. Clin Exp Metastasis 20:189-93 (2003) doi:10.1023/a:1022978932215
- Sanchez-Cespedes M. Dissecting the genetic alterations involved in lung carcinogenesis. Lung Cancer 40:111-21 (2003) doi:10.1016/S0169-5002(03)00033-3
- Mitsuuchi Y and Testa JR. Cytogenetics and molecular genetics of lung cancer. Am J Med Genet 115:183-8 (2002) doi:10.1002/ajmg.10692
- Kaye FJ. Molecular biology of lung cancer. Lung Cancer 34 Suppl 2:S35-41 (2001) doi:10.1016/S0169-5002(01)00342-7
- Panani AD and Roussos C. Cytogenetic and molecular aspects of lung cancer. Cancer Lett 239:1-9 (2006) doi:10.1016/j.canlet.2005.06.030
- Altucci L and Gronemeyer H. The promise of retinoids to fight against cancer. Nat Rev Cancer 1:181-93 (2001) doi:10.1038/35106036
- Virmani AK et al. Promoter methylation and silencing of the retinoic acid receptor-beta gene in lung carcinomas. J Natl Cancer Inst 92:1303-7 (2000) doi:10.1093/jnci/92.16.1303
- Sartorius UA and Krammer PH. Upregulation of Bcl-2 is involved in the mediation of chemotherapy resistance in human small cell lung cancer cell lines. Int J Cancer 97:584-92 (2002) doi:10.1002/ijc.10096
- Adhikary S and Eilers M. Transcriptional regulation and transformation by Myc proteins. Nat Rev Mol Cell Biol 6:635-45 (2005) doi:10.1038/nrm1703
- Spruck C et al. A CDK-independent function of mammalian Cks1: targeting of SCF(Skp2) to the CDK inhibitor p27Kip1. Mol Cell 7:639-50 (2001) doi:10.1016/S1097-2765(01)00210-6
- Buttery RC et al. Small cell lung cancer: the importance of the extracellular matrix. Int J Biochem Cell Biol 36:1154-60 (2004) doi:10.1016/S1357-2725(03)00261-9
- Yamada KM and Araki M. Tumor suppressor PTEN: modulator of cell signaling, growth, migration and apoptosis. J Cell Sci 114:2375-82 (2001)
- Rintoul RC and Sethi T. The role of extracellular matrix in small-cell lung cancer. Lancet Oncol 2:437-42 (2001) doi:10.1016/S1470-2045(00)00421-6
- Ekedahl J et al. Expression of inhibitor of apoptosis proteins in small- and non-small-cell lung carcinoma cells. Exp Cell Res 279:277-90 (2002) doi:10.1006/excr.2002.5608
- Shivapurkar N et al. Apoptosis and lung cancer: a review. J Cell Biochem 88:885-98 (2003) doi:10.1002/jcb.10440
- Weyhenmeyer B et al. Targeting the anti-apoptotic Bcl-2 family members for the treatment of cancer. Exp Oncol 34:192-9 (2012)
